Regulator: NKX2-6 (NK2 homeobox 6)
Species: Homo sapiens
Database: CollecTRI2
Regulator class: DNA-binding transcription factor
Content: signed links from curated resources and from text mining of abstracts (ExTRI2); counts in brackets are statements of an increase or a decrease

Activated targets (2):
- GJA5 (gap junction protein alpha 5): ExTRI2, GEREDB (2 up, 0 down); PMID 15649947
- MEF2A (myocyte enhancer factor 2A): GEREDB; PMID 8202544, 9732552

Repressed targets (2):
- NKX2-5 (NK2 homeobox 5): ExTRI2 (0 up, 2 down); PMID 10733590, 15649947
- NPPA (natriuretic peptide A): ExTRI2; PMID 15649947

Targets with no sign in the literature, given a positive sign by the database's default rules (1):
- TUBB3 (tubulin beta 3 class III): GEREDB; PMID 10588882
